ZDB-PUB-190501-4 fgf3 and hypothalamus development
GO-CAM causal activity model. Organism: Danio rerio.

Activities:
1. activity of fgf3 [mutant phenotype: PMID 31036752]
   is causally upstream of or within, positive effect (+) hypothalamus development [mutant phenotype: PMID 31036752]
Other statements:
- fgf3
- hypothalamus development
- molecular_function

Gene products: fgf3